GMP biosynthesis via salvage pathway in Escherichia coli O6:H1 (strain CFT073 / ATCC 700928 / UPEC)

Class: Purine metabolism

Member: Guanosine-inosine kinase, gene gsk (c0597), UniProt P0AEW7, EC 2.7.1.73
  guanosine + ATP = GMP + ADP + H(+) [RHEA:27710]
  inosine + ATP = IMP + ADP + H(+) [RHEA:21140]
  Cofactors: Mg(2+)
  Evidence for the pathway: by sequence model

Sub-pathway: GMP from guanine
Step 1 of 1: Xanthine-guanine phosphoribosyltransferase, gene gpt (c0384), UniProt Q8FKM7, EC 2.4.2.-, 2.4.2.22
  guanine + 5-phospho-alpha-D-ribose 1-diphosphate => GMP + diphosphate [RHEA:25424]
  xanthine + 5-phospho-alpha-D-ribose 1-diphosphate => XMP + diphosphate [RHEA:10800]
  hypoxanthine + 5-phospho-alpha-D-ribose 1-diphosphate => IMP + diphosphate [RHEA:17973]
  Cofactors: Mg(2+)
  Location: Cell inner membrane; Peripheral membrane protein
  Function: Purine salvage pathway enzyme that catalyzes the transfer of the ribosyl-5-phosphate group from 5-phospho-alpha-D-ribose 1-diphosphate (PRPP) to the N9 position of the 6-oxopurines guanine and xanthine to form the corresponding ribonucleotides GMP (guanosine 5'-monophosphate) and XMP (xanthosine 5'-monophosphate), with the release of PPi. To a lesser extent, also acts on hypoxanthine.
  Evidence for the pathway: by sequence model
